MNXR185707: magnesium hydrogenphosphate:proton symport

Reaction: PMF [side 1] + magnesium hydrogen orthophosphate [side 1] = PMF [side 2] + magnesium hydrogen orthophosphate [side 2]
Mass and charge balanced. Transport between compartments.
Compounds:
- PMF (MNXM01; mnx:PMF), H, charge 1, SMILES [H+]
- magnesium hydrogen orthophosphate (MNXM1100603; seedM:cpd33208)

The same reaction in each source database:
- ModelSEED rxn44406 (magnesium hydrogenphosphate:proton symport): H+ [outside] + magnesium hydrogen orthophosphate [outside] = H+ [inside] + magnesium hydrogen orthophosphate [inside]
